Matrines
Mus musculus, Comparative Toxicogenomics Database, MeSH D000093842

Matrines results in decreased expression of mRNA:
- Cyp51, Dhcr7, Fdft1, Hmgcs1, Noct, Nsdhl, Ppp1r10, Scp2 (PMID 36440846)
- Catsper1, Catsper2, Catsper3, Catsper4 (PMID 26867864)
- Gpx4, Slc7a11 (PMID 37716422)
- Hmox1, Nqo1 (PMID 37075934)

Matrines results in decreased expression of protein:
- Aifm2, Fth1, Gpx4, Nfkbia, Slc7a11 (PMID 37716422)
- Bcl2, Hes1, Hmox1, Nfe2l2, Nqo1 (PMID 37075934)
- Catsper1, Catsper2, Catsper4 (PMID 26867864)

Matrines results in increased expression of protein:
- Il1b, Il6, Slc11a2, Tfrc, Tnf (PMID 37716422)
- Bax, Cycs (PMID 37075934)
- Got1, Gpt (PMID 36440846)

Matrines results in increased expression of mRNA:
- Angptl8, Gstt2, Hes1, Id2, Scara5, Sort1 (PMID 36440846)
- Ptgs2 (PMID 37716422)

Matrines results in decreased phosphorylation of protein:
- Akt1, Gsk3b (PMID 37075934)

Interactions in context:
- Matrines results in increased activity of and results in increased cleavage of CASP3 protein (PMID 37716422)
- Matrines results in increased expression of and results in increased cleavage of CASP3 protein (PMID 37075934)
- 2-tert-butylhydroquinone inhibits the reaction [Matrines results in increased expression of GPT protein] (PMID 37716422)
- ferrostatin-1 inhibits the reaction [Matrines results in increased expression of GPT protein] (PMID 37716422)
- Sodium Selenite inhibits the reaction [Matrines results in increased expression of GPT protein] (PMID 37716422)
- 2-tert-butylhydroquinone inhibits the reaction [Matrines results in increased expression of PTGS2 mRNA] (PMID 37716422)
- ferrostatin-1 inhibits the reaction [Matrines results in increased expression of PTGS2 mRNA] (PMID 37716422)
- Sodium Selenite inhibits the reaction [Matrines results in increased expression of PTGS2 mRNA] (PMID 37716422)

Effects on cell and tissue processes:
- Matrines results in increased apoptotic process, in Fetus, Hepatocytes, Cell Line (PMID 37716422)
- Matrines results in decreased calcium ion import across plasma membrane, in Spermatozoa (PMID 26867864)
- 2-tert-butylhydroquinone inhibits the reaction [Matrines results in decreased cellular metabolic process], in Fetus, Hepatocytes, Cell Line (PMID 37716422)
- 3-(4-methylphenylsulfonyl)-2-propenenitrile inhibits the reaction [Matrines results in decreased cellular metabolic process], in Fetus, Hepatocytes, Cell Line (PMID 37716422)
- benzyloxycarbonylvalyl-alanyl-aspartyl fluoromethyl ketone inhibits the reaction [Matrines results in decreased cellular metabolic process], in Fetus, Hepatocytes, Cell Line (PMID 37716422)
- Deferoxamine inhibits the reaction [Matrines results in decreased cellular metabolic process], in Fetus, Hepatocytes, Cell Line (PMID 37716422)
- ferrostatin-1 inhibits the reaction [Matrines results in decreased cellular metabolic process], in Fetus, Hepatocytes, Cell Line (PMID 37716422)
- Matrines results in decreased cellular metabolic process, in Fetus, Hepatocytes, Cell Line (PMID 37716422)
- Sodium Selenite inhibits the reaction [Matrines results in decreased cellular metabolic process], in Fetus, Hepatocytes, Cell Line (PMID 37716422)
- Matrines affects detection of oxidative stress, in Kidney (PMID 37075934)
- [Matrines affects detection of oxidative stress] which results in increased abundance of Malondialdehyde, in Kidney (PMID 37075934)
- Matrines results in increased detection of oxidative stress, in Liver (PMID 37716422)
- [Matrines results in increased detection of oxidative stress] which results in decreased abundance of Glutathione, in Liver (PMID 37716422)
- [Matrines results in increased detection of oxidative stress] which results in decreased superoxide dismutase activity, in Liver (PMID 37716422)
- [Matrines results in increased detection of oxidative stress] which results in increased abundance of Malondialdehyde, in Liver (PMID 37716422)
- Matrines results in increased ferroptosis, in Liver (PMID 37716422)
- [Matrines results in increased ferroptosis] which results in increased abundance of Iron, in Liver (PMID 37716422)
- 2-tert-butylhydroquinone inhibits the reaction [[Matrines affects glutathione metabolic process] which results in decreased abundance of Glutathione], in Liver (PMID 37716422)
- ferrostatin-1 inhibits the reaction [[Matrines affects glutathione metabolic process] which results in decreased abundance of Glutathione], in Liver (PMID 37716422)
- Matrines affects glutathione metabolic process, in Liver (PMID 36440846, 37716422)
- Matrines affects glutathione metabolic process, in Fetus, Hepatocytes, Cell Line (PMID 37716422)
- [Matrines affects glutathione metabolic process] which results in decreased abundance of Glutathione, in Liver (PMID 37716422)
- [Matrines affects glutathione metabolic process] which results in decreased abundance of Glutathione, in Fetus, Hepatocytes, Cell Line (PMID 37716422)
- Sodium Selenite inhibits the reaction [[Matrines affects glutathione metabolic process] which results in decreased abundance of Glutathione], in Liver (PMID 37716422)
- Matrines affects iron ion homeostasis, in Liver (PMID 37716422)
- [Matrines affects iron ion homeostasis] which results in increased abundance of Iron, in Liver (PMID 37716422)
- Matrines results in increased leukocyte migration involved in inflammatory response, in Liver (PMID 37716422)
- 2-tert-butylhydroquinone inhibits the reaction [Matrines results in increased lipid oxidation], in Fetus, Hepatocytes, Cell Line (PMID 37716422)
- 2-tert-butylhydroquinone inhibits the reaction [Matrines results in increased lipid oxidation], in Liver (PMID 37716422)
- ferrostatin-1 inhibits the reaction [Matrines results in increased lipid oxidation], in Liver (PMID 37716422)
- Matrines results in increased lipid oxidation, in Liver (PMID 37716422)
- Matrines results in increased lipid oxidation, in Fetus, Hepatocytes, Cell Line (PMID 37716422)
- [Matrines results in increased lipid oxidation] which results in increased abundance of Malondialdehyde, in Liver (PMID 37716422)
- [Matrines results in increased lipid oxidation] which results in increased abundance of Malondialdehyde, in Fetus, Hepatocytes, Cell Line (PMID 37716422)
- Sodium Selenite inhibits the reaction [Matrines results in increased lipid oxidation], in Fetus, Hepatocytes, Cell Line (PMID 37716422)
- Sodium Selenite inhibits the reaction [Matrines results in increased lipid oxidation], in Liver (PMID 37716422)
- Matrines results in increased negative regulation of cytosolic calcium ion concentration, in Spermatozoa (PMID 26867864)
- Matrines inhibits the reaction [Progesterone results in increased positive regulation of acrosome reaction], in Spermatozoa (PMID 26867864)
- Matrines results in increased positive regulation of cell volume, in Liver (PMID 37716422)
- Matrines results in decreased positive regulation of flagellated sperm motility, in Spermatozoa (PMID 26867864)
- Matrines results in decreased positive regulation of sperm capacitation, in Spermatozoa (PMID 26867864)
- Matrines affects pyruvate metabolic process, in Liver (PMID 36440846)
- 2-tert-butylhydroquinone inhibits the reaction [[Matrines affects reactive oxygen species metabolic process] which results in increased abundance of Reactive Oxygen Species], in Fetus, Hepatocytes, Cell Line, Intracellular Space (PMID 37716422)
- ferrostatin-1 inhibits the reaction [[Matrines affects reactive oxygen species metabolic process] which results in increased abundance of Reactive Oxygen Species], in Fetus, Hepatocytes, Cell Line, Intracellular Space (PMID 37716422)
- Matrines affects reactive oxygen species metabolic process, in Fetus, Hepatocytes, Cell Line (PMID 37716422)
- [Matrines affects reactive oxygen species metabolic process] which results in increased abundance of Reactive Oxygen Species, in Fetus, Hepatocytes, Cell Line, Intracellular Space (PMID 37716422)
- Sodium Selenite inhibits the reaction [[Matrines affects reactive oxygen species metabolic process] which results in increased abundance of Reactive Oxygen Species], in Fetus, Hepatocytes, Cell Line, Intracellular Space (PMID 37716422)
- 2-tert-butylhydroquinone inhibits the reaction [Matrines affects regulation of mitochondrial membrane potential], in Fetus, Hepatocytes, Cell Line, Mitochondria (PMID 37716422)
- Matrines affects regulation of mitochondrial membrane potential, in Fetus, Hepatocytes, Cell Line, Mitochondria (PMID 37716422)
- Sodium Selenite inhibits the reaction [Matrines affects regulation of mitochondrial membrane potential], in Fetus, Hepatocytes, Cell Line, Mitochondria (PMID 37716422)
- Matrines affects regulation of purine nucleotide metabolic process, in Liver (PMID 36440846)
- Matrines affects regulation of steroid biosynthetic process, in Liver (PMID 36440846)
- Matrines results in decreased superoxide dismutase activity, in Kidney (PMID 37075934)
- Matrines results in decreased superoxide dismutase activity, in Liver (PMID 37716422)
- Matrines results in decreased superoxide dismutase activity, in Fetus, Hepatocytes, Cell Line (PMID 37716422)
